Reactions and enzymes of one metabolic pathway
1. L-arginine + H2O = L-ornithine + urea
   enzyme: arginase (EC 3.5.3.1) [Homo sapiens ARG1, ARG2, AGMAT; Mus musculus Arg1, Arg2, Agmat; Saccharomyces cerevisiae S288C CAR1; Arabidopsis thaliana ARGAH1, ARGAH2; Bacillus subtilis subsp. subtilis str. 168 rocF]; guanidinobutyrase (EC 3.5.3.7) [Homo sapiens AGMAT; Mus musculus Agmat]
   note: natural substrates
   ids: KEGG R00551; MetaCyc ARGINASE-RXN; SABIO-RK 574; BRENDA BR19260
2. L-ornithine = L-proline + NH3
   enzyme: ornithine cyclodeaminase (EC 4.3.1.12)
   note: natural substrates
   ids: KEGG R00671; MetaCyc ORNITHINE-CYCLODEAMINASE-RXN; SABIO-RK 1051; BRENDA BR3424
Gene names in square brackets are Swiss-Prot proteins with that EC number.

Pathway: L-arginine degradation VII (arginase 3 pathway) (MetaCyc pathway; reactions matched in BKMS-react)